A mathematical model


Species
- species_1: initial 0
- species_2: initial 0
- species_3: initial 0

Reactions
1. reaction_1: (nothing) => species_1
   modifier: species_2
   rate = (sbmlRateFactor * parameter_1 / (1.0 + pow((species_2 * species_2_ConcFactor),parameter_3)))
   with sbmlRateFactor = 1e+06 second.litre.uM.s-1.mole-1, species_2_ConcFactor = 1e-06 mole.litre-1.uM-1
   in compartment_1
2. reaction_2: species_1 => (nothing)
   rate = (sbmlRateFactor * k1 * species_1 * species_1_ConcFactor)
   with k1 = 1 second-1, sbmlRateFactor = 1e+06 second.litre.uM.s-1.mole-1, species_1_ConcFactor = 1e-06 mole.litre-1.uM-1
   in compartment_1
3. reaction_3: (nothing) => species_2
   modifiers: species_1, species_3
   rate = (sbmlRateFactor * parameter_2 / (1.0 + pow(parameter_7,parameter_4)))
   with sbmlRateFactor = 1e+06 second.litre.uM.s-1.mole-1
   in compartment_1
4. reaction_4: species_2 => (nothing)
   rate = (sbmlRateFactor * k1 * species_2 * species_2_ConcFactor)
   with k1 = 1 second-1, sbmlRateFactor = 1e+06 second.litre.uM.s-1.mole-1, species_2_ConcFactor = 1e-06 mole.litre-1.uM-1
   in compartment_1

Parameters
parameter_1 = 156.25; parameter_2 = 15.6; parameter_3 = 2.5; parameter_4 = 1; parameter_5 = 2.9618e-05; parameter_6 = 2.0015; VC_SpConcFactor_mole_litre_1_uM_1 = 1e-06 mole.litre-1.uM-1; parameter_7 = (species_1 * VC_SpConcFactor_mole_litre_1_uM_1 / pow((1.0 + (species_3 * VC_SpConcFactor_mole_litre_1_uM_1 / ModelValue_4)),ModelValue_5)); ModelValue_4 = parameter_5; ModelValue_5 = parameter_6

This is Gardner2000 - genetic toggle switch in E.coli (Virtual Cell model).

Publication: PMID 10659857